Organism: Homo sapiens
Source: DisGeNet, disease

Members (40):
- ACHE, AKAP5, APP, AVP, BCL2, CHRM1, CHRNA7, COMT, DRD2, GABRA5, GIT1, GRPR, HLA-DPB1, HRH3, HTR1A, HTR6, HTR7, IGF2, IL1B, INS, KL, LNPEP, MAGI2, MAPT, MDK, MIF, NPY, NQO2, PNOC, PSEN1, REL, SIGMAR1, SLC17A6, SLC17A7, SLC6A3, SLC6A4, SPHK2, STAT3, SYP, VEGFA

Category: Memory Disorder, Spatial